C1b-C2b:*-*:C1a+C1c-C1a+C2b; C1c-C2b:O1a-*:C1b+C1b-C1b+C2b
KEGG reaction class RC01320 (atom-type changes at the reaction centre, the different atoms and the matched atoms)

[Substrate-product pairs]
- (4E)-2-Oxohexenoic acid / 4-Hydroxy-2-oxohexanoic acid

[Reactions]
- (4E)-2-Oxohexenoic acid + H2O <=> 4-Hydroxy-2-oxohexanoic acid (R05297)
